A KEGG ortholog group

Pathways:
* Lysosome (map04142)
* Endocytosis (map04144)

Diseases:
* Parkinson disease (H00057)

Functional classification:
* KEGG Orthology (KO) > Brite Hierarchies > Protein families: genetic information processing > Membrane trafficking
* Membrane trafficking > Endosome - Golgi transport > Rab GTPases and associated proteins > Retromer subcomplex

This ortholog is vacuolar protein sorting-associated protein 35.
KEGG ortholog K18468
Symbol: VPS35

Genes in model organisms:
* Homo sapiens (human): VPS35
* Mus musculus (house mouse): Vps35
* Drosophila melanogaster (fruit fly): Vps35
* Caenorhabditis elegans (nematode): vps-35
* Saccharomyces cerevisiae (budding yeast): VPS35
* Arabidopsis thaliana (thale cress): VPS35B, VPS35A, VPS35C
* Rattus norvegicus (rat): Vps35
* Danio rerio (zebrafish): vps35
* Schizosaccharomyces pombe (fission yeast): vps35
* Oryza sativa japonica (Japanese rice): 4334459

Cross-references:
* TC: 9.A.3.1.1 9.A.63.1.1

References:
* Verges M et al. The mammalian retromer regulates transcytosis of the polymeric immunoglobulin receptor. Nat Cell Biol 6:763-9 (2004) doi:10.1038/ncb1153
* Seaman MN et al. A membrane coat complex essential for endosome-to-Golgi retrograde transport in yeast. J Cell Biol 142:665-81 (1998) PMID:9700157
